a long-chain fatty acyl-AMP + holo-[(phenol)carboxyphthiodiolenone synthase] = a long-chain fatty acyl-[(phenol)carboxyphthiodiolenone synthase] + AMP + H(+)
Rhea reaction RHEA:64664

Left side:
- a long-chain fatty acyl-AMP [long-chain fatty acyl-AMP(1−)]: CHEBI:136562; formula C11H12N5O8PR, charge -1; SMILES *C(=O)OP(=O)([O-])OC[C@H]1O[C@@H](n2cnc3c(N)ncnc32)[C@H](O)[C@@H]1O
- holo-[(phenol)carboxyphthiodiolenone synthase]: GENERIC:14271; reactive part O-(pantetheine-4'-phosphoryl)-L-serine residue (CHEBI:64479)
Right side:
- a long-chain fatty acyl-[(phenol)carboxyphthiodiolenone synthase]: GENERIC:16648; reactive part O-(S-[long-chain fatty acyl]pantetheine-4'-phosphoryl)serine residue (CHEBI:133243)
- AMP [adenosine 5'-monophosphate(2−)]: CHEBI:456215; formula C10H12N5O7P, charge -2; SMILES Nc1ncnc2c1ncn2[C@@H]1O[C@H](COP(=O)([O-])[O-])[C@@H](O)[C@H]1O
- H(+) [hydron]: CHEBI:15378; formula H, charge 1; SMILES [H+]
Reaction SMILES (left to right): *C(=O)OP(=O)([O-])OC[C@H]1O[C@@H](N2/C=N\C3=C2N=CN=C3N)[C@H](O)[C@@H]1O.*N[C@@H](COP(=O)([O-])OCC(C)(C)[C@@H](O)C(=O)NCCC(=O)NCCS)C(*)=O>>*N[C@@H](COP(=O)([O-])OCC(C)(C)[C@@H](O)C(=O)NCCC(=O)NCCSC(*)=O)C(*)=O.NC1=NC=NC2=C1N=CN2[C@@H]1O[C@H](COP(=O)([O-])[O-])[C@@H](O)[C@H]1O.[H+]
Status: approved, chemically balanced.
Cross-references: MetaCyc RXN-18534
Comment: RHEA:64664 part of RHEA:64660
General form of 2 reaction(s):
- icosanoyl-AMP + holo-[(phenol)carboxyphthiodiolenone synthase] = icosanoyl-[(phenol)carboxyphthiodiolenone synthase] + AMP + H(+) (RHEA:59196)
- docosanoyl-AMP + holo-[(phenol)carboxyphthiodiolenone synthase] = docosanoyl-[(phenol)carboxyphthiodiolenone synthase] + AMP + H(+) (RHEA:59204)

Literature: PMID:25561717, PMID:20553505, PMID:9201977
